Arginine and proline metabolism: reactions of human microbiome metabolites

Source: MiMeDB, the Microbial Metabolites Database

Reactions (main precursor => main product):
L-4-hydroxyglutamic semialdehyde => L-Glutamyl-tRNA(Glu); enzyme: aldehyde dehydrogenase 4 family, member A1; type: l-4-hydroxyglutamate semialdehyde dehydrogenase, mitochondrial; found in 1 microbe; source KEGG; VMH
Agmatine => Putrescine; enzyme: agmatine ureohydrolase (agmatinase); type: agmatinase, mitochondrial; source KEGG; VMH
N-Acetylputrescine => Hydrogen peroxide; enzyme: monoamine oxidase A; type: n-acetylputrescine: oxygen oxireductase (deaminating); source KEGG; VMH
L-Arginine => Agmatine; enzyme: antizyme inhibitor 2; type: arginine decarboxylase, mitochondrial; source KEGG; VMH